Smallbone2013 - Glycolysis in S.cerevisiae - Iteration 10 (BioModels MODEL1303260010)

Organism: Saccharomyces cerevisiae

Smallbone2013 - Glycolysis in S.cerevisiae - Iteration 10
This model is described in the article:
A model of yeast glycolysis based on a consistent kinetic characterization of all its enzymes
Kieran Smallbone, Hanan L. Messiha, Kathleen M. Carroll, Catherine L. Winder, Naglis Malys, Warwick B. Dunn, Ettore Murabito, Neil Swainston, Joseph O. Dada, Farid Khan, Pınar Pir, Evangelos Simeonidis, Irena Spasić, Jill Wishart, Dieter Weichart, Neil W. Hayes, Daniel Jameson, David S. Broomhead, Stephen G. Oliver, Simon J. Gaskell, John E.G. McCarthy, Norman W. Paton, Hans V. Westerhoff, Douglas B. Kell, Pedro Mendes
FEBS Letters (in press)
Abstract:
We present an experimental and computational pipeline for the generation of kinetic models of metabolism, and demonstrate its application to glycolysis in Saccharomyces cerevisiae. Starting from an approximate mathematical model, we employ a “cycle of knowledge” strategy, identifying the steps with most control over flux. Kinetic parameters of the individual isoenzymes within these steps are measured experimentally under a standardised set of conditions. Experimental strategies are applied to establish a set of in vivo concentrations for isoenzymes and metabolites. The data are integrated into a mathematical model that is used to predict a new set of metabolite concentrations and reevaluate the control properties of the system. This bottom-up modelling study reveals that control over the metabolic network most directly involved in yeast glycolysis is more widely distributed than previously thought.

Compartments: cell (size 1) GO:0005829; extracellular (size 1) GO:0005576

Species
- ADP [cell]: initial 1.29; CHEBI:16761; KEGG C00008
- ATP [cell]: initial 4.29; CHEBI:15422; KEGG C00002
- acetaldehyde [cell]: symbol AcAld; initial 0.178141; CHEBI:15343; KEGG C00084
- 1,3-bisphosphoglycerate [cell]: symbol BPG; initial 0.000736873; CHEBI:16001; KEGG C00236
- dihydroxyacetone phosphate [cell]: symbol DHAP; initial 0.290344; CHEBI:16108; KEGG C00111
- fructose 1,6-bisphosphate [cell]: symbol F16bP; initial 1.1458; CHEBI:28013; KEGG C05378
- fructose 6-phosphate [cell]: symbol F6P; initial 0.0588603; CHEBI:16084; KEGG C05345
- glucose 1-phosphate [cell]: symbol G1P; initial 0.134812; CHEBI:16077
- glycerol 3-phosphate [cell]: symbol G3P; initial 0.0685007; CHEBI:15978; KEGG C00093
- glucose 6-phosphate [cell]: symbol G6P; initial 0.193121; CHEBI:17665; KEGG C00668
- glyceraldehyde 3-phosphate [cell]: symbol GAP; initial 0.0789728; CHEBI:29052; KEGG C00118
- glucose [cell]: symbol GLC; initial 1.57; CHEBI:4167; KEGG C00031
- NAD [cell]: initial 1.50329; CHEBI:15846; KEGG C00003
- 2-phosphoglycerate [cell]: symbol P2G; initial 0.0169345; CHEBI:17835; KEGG C00631
- 3-phosphoglycerate [cell]: symbol P3G; initial 0.117456; CHEBI:17794; KEGG C00197
- phosphoenolpyruvate [cell]: symbol PEP; initial 0.152501; CHEBI:18021; KEGG C00074
- pyruvate [cell]: symbol PYR; initial 0.527118; CHEBI:15361; KEGG C00022
- trehalose 6-phosphate [cell]: symbol T6P; initial 0.02; CHEBI:18283
- UDP [cell]: initial 0.2815; CHEBI:17659
- UTP [cell]: initial 0.6491; CHEBI:46398
- AMP [cell]: initial 0.44; fixed; CHEBI:16027; KEGG C00020
- NADH [cell]: initial 0.0867097; fixed; CHEBI:16908; KEGG C00004
- UDP glucose [cell]: symbol UDG; initial 0.467246; fixed; CHEBI:18066
- acetate [cell]: symbol ACE; initial 55.7501; fixed; CHEBI:30089
- ethanol [cell]: symbol EtOH; initial 55.4726; fixed; CHEBI:16236; KEGG C00469
- fructose 2,6-bisphosphate [cell]: symbol F26bP; initial 0.003; fixed; CHEBI:28602; KEGG C00665
- glucose [extracellular]: symbol GLCx; initial 74; fixed; CHEBI:4167; KEGG C00031
- glycerol [cell]: symbol GLY; initial 0.15; fixed; CHEBI:17754; KEGG C00116
- succinate [cell]: symbol SUC; initial 0; fixed; CHEBI:30031; KEGG C00042
- trehalose [cell]: symbol TRH; initial 0.00384697; fixed; CHEBI:16551; KEGG C01083
- ADH1 [cell]: initial 0.0409771; fixed
- ADH5 [cell]: initial 0.0010625; fixed
- CDC19 [cell]: initial 0.512098; fixed
- ENO1 [cell]: initial 0.171593; fixed
- ENO2 [cell]: initial 0.493612; fixed
- FBA1 [cell]: initial 0.334599; fixed
- GLK1 [cell]: initial 0.0112717; fixed
- GPD1 [cell]: initial 0.00170878; fixed
- GPD2 [cell]: initial 0.000198351; fixed
- GPM1 [cell]: initial 0.1825; fixed
- HOR2 [cell]: initial 0.00136837; fixed
- HXK1 [cell]: initial 0.00419519; fixed
- HXK2 [cell]: initial 0.0153328; fixed
- PDC1 [cell]: initial 0.266953; fixed
- PDC5 [cell]: initial 0.00308869; fixed
- PDC6 [cell]: initial 0.00163522; fixed
- PFK1 [cell]: initial 0.0116963; fixed
- PFK2 [cell]: initial 0.00975916; fixed
- PGI1 [cell]: initial 0.0345727; fixed
- PGK1 [cell]: initial 0.0644142; fixed
- PGM1 [cell]: initial 0.000815574; fixed; SGD S000001610; UniProt P33401 PGM1
- PGM2 [cell]: initial 0.000314672; fixed; SGD S000004711; UniProt P37012 PGM2
- PYK2 [cell]: initial 0.00151748; fixed
- RHR2 [cell]: initial 0.0127951; fixed
- TDH1 [cell]: initial 0.0877162; fixed
- TDH2 [cell]: initial 0; fixed
- TDH3 [cell]: initial 1.0511; fixed
- TPI1 [cell]: initial 0.0735895; fixed
- TPS1 [cell]: initial 0.00084812; fixed; SGD S000000330; UniProt Q00764 TPS1
- TPS2 [cell]: initial 0.000664963; fixed; SGD S000002481; UniProt P31688 TPS2
- UGP1 [cell]: initial 0.00155053; fixed; SGD S000001518; UniProt P32861 UGP1

Reactions
1. alcohol dehydrogenase (biochemical reaction): acetaldehyde [cell] + NADH [cell] <=> ethanol [cell] + NAD [cell]
   modifiers: ADH1 [cell], ADH5 [cell], acetaldehyde [cell], NADH [cell], ethanol [cell], NAD [cell]
   rate = cell * rmm_bb(AcAld, NADH, EtOH, NAD, Vmax, Kacald, Kiacald, Knadh, Kinadh, Ketoh, Kietoh, Knad, Kinad, Keq)
   with Vmax = 111.335 mM per second, Ketoh = 17 mM, Kinad = 0.92 mM, Keq = 14492.8, Knad = 0.17 mM, Knadh = 0.11 mM, Kinadh = 0.031 mM, Kacald = 1.11 mM, Kiacald = 1.1 mM, Kietoh = 90 mM
   KEGG R00754, EC 1.1.1.1, GO:0004022
2. adenylate kinase (biochemical reaction): 2 ADP [cell] <=> ATP [cell] + AMP [cell]
   modifiers: ADP [cell], AMP [cell], ATP [cell]
   rate = cell * rma(ADP * ADP, AMP * ATP, k, Keq)
   with k = 0.75 per mM per second, Keq = 0.45
   EC 2.7.4.3, GO:0004017, KEGG R00127
3. ATPase (biochemical reaction): ATP [cell] => ADP [cell]
   modifier: ATP [cell]
   rate = cell * imm1_np(ATP, Vmax, Katp)
   with Vmax = 1.13333 mM per second, Katp = 3 mM
   GO:0016887
4. enolase (biochemical reaction): 2-phosphoglycerate [cell] <=> phosphoenolpyruvate [cell]
   modifiers: ENO1 [cell], ENO2 [cell], 2-phosphoglycerate [cell], phosphoenolpyruvate [cell]
   rate = cell * rmm1(P2G, PEP, Vmax, Kp2g, Kpep, Keq)
   with Vmax = 3.36 mM per second, Kp2g = 0.04 mM, Keq = 6.7, Kpep = 0.5 mM
   KEGG R00658, EC 4.2.1.11, GO:0004634
5. fructosebisphosphate aldolase (biochemical reaction): fructose 1,6-bisphosphate [cell] <=> dihydroxyacetone phosphate [cell] + glyceraldehyde 3-phosphate [cell]
   modifiers: FBA1 [cell] (raises the rate), fructose 1,6-bisphosphate [cell], dihydroxyacetone phosphate [cell], glyceraldehyde 3-phosphate [cell]
   rate = cell * rmm_ub(F16bP, DHAP, GAP, FBA1 * kcat, Kf16bp, Kdhap, Kgap, Kigap, Keq)
   with kcat = 4.139 per second, Kf16bp = 0.4507 mM, Keq = 0.069 mM, Kdhap = 2 mM, Kgap = 2.4 mM, Kigap = 10 mM
   KEGG R01068, EC 4.1.2.13, GO:0004332
6. glycerol 3-phosphate dehydrogenase (biochemical reaction): dihydroxyacetone phosphate [cell] + NADH [cell] <=> glycerol 3-phosphate [cell] + NAD [cell]
   modifiers: ADP [cell] (lowers the rate), ATP [cell] (lowers the rate), fructose 1,6-bisphosphate [cell] (lowers the rate), GPD1 [cell], GPD2 [cell], dihydroxyacetone phosphate [cell], NADH [cell], glycerol 3-phosphate [cell], NAD [cell]
   rate = cell * rmm2_3i(DHAP, NADH, G3P, NAD, F16bP, ATP, ADP, Vmax, Kdhap, Knadh, Kg3p, Knad, Kfbp, Katp, Kadp, Keq)
   with Vmax = 0.783333 mM per second, Knadh = 0.023 mM, Kdhap = 0.54 mM, Keq = 10000, Kfbp = 4.8 mM, Katp = 0.73 mM, Kadp = 2 mM, Knad = 0.93 mM, Kg3p = 1.2 mM
   EC 1.1.1.94, KEGG R00842
7. phosphoglyceromutase (biochemical reaction): 3-phosphoglycerate [cell] <=> 2-phosphoglycerate [cell]
   modifiers: GPM1 [cell], 3-phosphoglycerate [cell], 2-phosphoglycerate [cell]
   rate = cell * rmm1(P3G, P2G, Vmax, Kp3g, Kp2g, Keq)
   with Vmax = 43.0833 mM per second, Kp3g = 1.2 mM, Keq = 0.19, Kp2g = 0.08 mM
   EC 5.4.2.1, GO:0004619, KEGG R01518
8. glycerol 3-phosphatase (biochemical reaction): glycerol 3-phosphate [cell] => glycerol [cell]
   modifiers: HOR2 [cell], RHR2 [cell], glycerol 3-phosphate [cell]
   rate = cell * imm1_np(G3P, Vmax, Kg3p)
   with Vmax = 0.883333 mM per second, Kg3p = 3.5 mM
   EC 3.1.3.21, KEGG R00841
9. hexokinase [GLK1] (biochemical reaction): glucose [cell] + ATP [cell] <=> glucose 6-phosphate [cell] + ADP [cell]
   modifiers: GLK1 [cell] (raises the rate), glucose [cell], ATP [cell], glucose 6-phosphate [cell], ADP [cell]
   rate = cell * rmm2(GLC, ATP, G6P, ADP, GLK1 * kcat, Kglc, Katp, Kg6p, Kadp, Keq_HXK)
   with kcat = 0.0721 per second, Kglc = 0.0106 mM, Katp = 0.865 mM, Kg6p = 30 mM, Kadp = 0.23 mM
   KEGG R02848, EC 2.7.1.1, GO:0004396
10. hexokinase [HXK1] (biochemical reaction): glucose [cell] + ATP [cell] <=> glucose 6-phosphate [cell] + ADP [cell]
   modifiers: HXK1 [cell] (raises the rate), trehalose 6-phosphate [cell] (lowers the rate), glucose [cell], ATP [cell], glucose 6-phosphate [cell], ADP [cell]
   rate = cell * hxk_t6p(GLC, ATP, G6P, ADP, T6P, HXK1 * kcat, Kglc, Katp, Kg6p, Kadp, Kit6p, Keq_HXK)
   with kcat = 10.2 per second, Kglc = 0.15 mM, Katp = 0.293 mM, Kg6p = 30 mM, Kadp = 0.23 mM, Kit6p = 0.2 mM
   KEGG R02848, EC 2.7.1.1, GO:0004396
11. hexokinase [HXK2] (biochemical reaction): glucose [cell] + ATP [cell] <=> glucose 6-phosphate [cell] + ADP [cell]
   modifiers: HXK2 [cell] (raises the rate), trehalose 6-phosphate [cell] (lowers the rate), glucose [cell], ATP [cell], glucose 6-phosphate [cell], ADP [cell]
   rate = cell * hxk_t6p(GLC, ATP, G6P, ADP, T6P, HXK2 * kcat, Kglc, Katp, Kg6p, Kadp, Kit6p, Keq_HXK)
   with kcat = 63.1 per second, Kglc = 0.2 mM, Katp = 0.195 mM, Kg6p = 30 mM, Kadp = 0.23 mM, Kit6p = 0.04 mM
   KEGG R02848, EC 2.7.1.1, GO:0004396
12. pyruvate decarboxylase [PDC1] (biochemical reaction): pyruvate [cell] => acetaldehyde [cell]
   modifiers: PDC1 [cell] (raises the rate), pyruvate [cell]
   rate = cell * imm1_np(PYR, PDC1 * kcat, Kpyr)
   with kcat = 12.14 per second, Kpyr = 8.5 mM
   KEGG R00636, EC 4.1.1.1, GO:0004737
13. pyruvate decarboxylase [PDC5] (biochemical reaction): pyruvate [cell] => acetaldehyde [cell]
   modifiers: PDC5 [cell] (raises the rate), pyruvate [cell]
   rate = cell * imm1_np(PYR, PDC5 * kcat, Kpyr)
   with kcat = 10.32 per second, Kpyr = 7.08 mM
   KEGG R00636, EC 4.1.1.1, GO:0004737
14. pyruvate decarboxylase [PDC6] (biochemical reaction): pyruvate [cell] => acetaldehyde [cell]
   modifiers: PDC6 [cell] (raises the rate), pyruvate [cell]
   rate = cell * imm1_np(PYR, PDC6 * kcat, Kpyr)
   with kcat = 9.21 per second, Kpyr = 2.92 mM
   KEGG R00636, EC 4.1.1.1, GO:0004737
15. phosphofructokinase (biochemical reaction): ATP [cell] + fructose 6-phosphate [cell] => ADP [cell] + fructose 1,6-bisphosphate [cell]
   modifiers: AMP [cell] (raises the rate), fructose 2,6-bisphosphate [cell] (raises the rate), PFK1 [cell], PFK2 [cell], fructose 6-phosphate [cell], ATP [cell], fructose 1,6-bisphosphate [cell], ADP [cell]
   rate = cell * pfk_keq(F6P, ATP, F16bP, ADP, AMP, F26bP, min(PFK1, PFK2) * kcat, gR, Kf6p, Katp, L0, Ciatp, Kiatp, Camp, Kamp, Cf26, Kf26, Cf16, Kf16, Catp, Kadp, Keq)
   with kcat = 209.6 per second, gR = 5.12, Kf6p = 0.1 mM, Katp = 0.71 mM, L0 = 0.66, Ciatp = 100, Kiatp = 0.65 mM, Camp = 0.0845, Kamp = 0.0995 mM, Cf26 = 0.0174, Kf26 = 0.000682 mM, Cf16 = 0.397, Kf16 = 0.111 mM, Catp = 3, Kadp = 1 mM, Keq = 800
   EC 2.7.1.11, GO:0003872, KEGG R00756
16. phosphoglucose isomerase (biochemical reaction): glucose 6-phosphate [cell] <=> fructose 6-phosphate [cell]
   modifiers: PGI1 [cell], glucose 6-phosphate [cell], fructose 6-phosphate [cell]
   rate = cell * rmm1(G6P, F6P, Vmax, Kg6p, Kf6p, Keq)
   with Vmax = 17.6 mM per second, Kg6p = 1.4 mM, Keq = 0.29, Kf6p = 0.3 mM
   KEGG R00771, EC 5.3.1.9, GO:0004347
17. 3-phosphoglycerate kinase (biochemical reaction): ADP [cell] + 1,3-bisphosphoglycerate [cell] <=> ATP [cell] + 3-phosphoglycerate [cell]
   modifiers: PGK1 [cell], 1,3-bisphosphoglycerate [cell], ADP [cell], 3-phosphoglycerate [cell], ATP [cell]
   rate = cell * rmm2(BPG, ADP, P3G, ATP, Vmax, Kbpg, Kadp, Kp3g, Katp, Keq)
   with Vmax = 259.22 mM per second, Keq = 3200, Kp3g = 0.53 mM, Katp = 0.3 mM, Kbpg = 0.003 mM, Kadp = 0.2 mM
   KEGG R01512, EC 2.7.2.3, GO:0004618
18. phosphoglucomutase (biochemical reaction): glucose 6-phosphate [cell] <=> glucose 1-phosphate [cell]
   modifiers: PGM1 [cell], PGM2 [cell], glucose 6-phosphate [cell], glucose 1-phosphate [cell]
   rate = rescale_TRH * cell * rmm1(G6P, G1P, Vmax, Kg6p, Kg1p, Keq)
   with Vmax = 0.00590833 mM per second, Kg6p = 0.05 mM, Kg1p = 0.023 mM, Keq = 0.1667
   EC 5.4.2.2
19. pyruvate kinase (biochemical reaction): ADP [cell] + phosphoenolpyruvate [cell] <=> ATP [cell] + pyruvate [cell]
   modifiers: CDC19 [cell], PYK2 [cell], phosphoenolpyruvate [cell], ADP [cell], pyruvate [cell], ATP [cell]
   rate = cell * rmm2(PEP, ADP, PYR, ATP, Vmax, Kpep, Kadp, Kpyr, Katp, Keq)
   with Vmax = 16.6667 mM per second, Kpep = 0.14 mM, Kadp = 0.53 mM, Keq = 6500, Kpyr = 21 mM, Katp = 1.5 mM
   KEGG R00200, EC 2.7.1.40, GO:0004743
20. glyceraldehyde phosphate dehydrogenase [TDH1] (biochemical reaction): glyceraldehyde 3-phosphate [cell] + NAD [cell] <=> 1,3-bisphosphoglycerate [cell] + NADH [cell]
   modifiers: TDH1 [cell] (raises the rate), glyceraldehyde 3-phosphate [cell], NAD [cell], 1,3-bisphosphoglycerate [cell], NADH [cell]
   rate = cell * rmm2(GAP, NAD, BPG, NADH, TDH1 * kcat, Kgap, Knad, Kbpg, Knadh, Keq_TDH)
   with kcat = 19.12 per second, Kgap = 0.495 mM, Knad = 0.09 mM, Kbpg = 0.0098 mM, Knadh = 0.06 mM
   KEGG R01061, EC 1.2.1.12, GO:0004365
21. glyceraldehyde phosphate dehydrogenase [TDH2] (biochemical reaction): glyceraldehyde 3-phosphate [cell] + NAD [cell] <=> 1,3-bisphosphoglycerate [cell] + NADH [cell]
   modifiers: TDH2 [cell] (raises the rate), glyceraldehyde 3-phosphate [cell], NAD [cell], 1,3-bisphosphoglycerate [cell], NADH [cell]
   rate = cell * rmm2(GAP, NAD, BPG, NADH, TDH2 * kcat, Kgap, Knad, Kbpg, Knadh, Keq_TDH)
   with kcat = 8.633 per second, Kgap = 0.77 mM, Knad = 0.09 mM, Kbpg = 0.0098 mM, Knadh = 0.06 mM
   KEGG R01061, EC 1.2.1.12, GO:0004365
22. glyceraldehyde phosphate dehydrogenase [TDH3] (biochemical reaction): glyceraldehyde 3-phosphate [cell] + NAD [cell] <=> 1,3-bisphosphoglycerate [cell] + NADH [cell]
   modifiers: TDH3 [cell] (raises the rate), glyceraldehyde 3-phosphate [cell], NAD [cell], 1,3-bisphosphoglycerate [cell], NADH [cell]
   rate = cell * rmm2(GAP, NAD, BPG, NADH, TDH3 * kcat, Kgap, Knad, Kbpg, Knadh, Keq_TDH)
   with kcat = 18.162 per second, Kgap = 0.423 mM, Knad = 0.09 mM, Kbpg = 0.909 mM, Knadh = 0.06 mM
   KEGG R01061, EC 1.2.1.12, GO:0004365
23. triosephosphate isomerase (biochemical reaction): dihydroxyacetone phosphate [cell] <=> glyceraldehyde 3-phosphate [cell]
   modifiers: TPI1 [cell], dihydroxyacetone phosphate [cell], glyceraldehyde 3-phosphate [cell]
   rate = cell * rma(DHAP, GAP, k, Keq)
   with k = 7500 per second, Keq = 0.045
   KEGG R01015, EC 5.3.1.1, GO:0004807
24. T6P phosphatase (biochemical reaction): trehalose 6-phosphate [cell] => trehalose [cell]
   modifiers: TPS1 [cell], TPS2 [cell], trehalose 6-phosphate [cell]
   rate = rescale_TRH * cell * imm1_np(T6P, Vmax, Kt6p)
   with Vmax = 0.108333 mM per second, Kt6p = 0.5 mM
   EC 3.1.3.12
25. T6P synthase (biochemical reaction): glucose 6-phosphate [cell] + UDP glucose [cell] => trehalose 6-phosphate [cell] + UDP [cell]
   modifiers: TPS1 [cell], TPS2 [cell], glucose 6-phosphate [cell], UDP glucose [cell]
   rate = rescale_TRH * cell * imm2_np(G6P, UDG, Vmax, Kg6p, Kudg)
   with Vmax = 0.02285 mM per second, Kg6p = 3.8 mM, Kudg = 0.886 mM
   EC 2.4.1.15
26. UDP glucose phosphorylase (biochemical reaction): glucose 1-phosphate [cell] + UTP [cell] => UDP glucose [cell]
   modifiers: UGP1 [cell], UTP [cell], glucose 1-phosphate [cell], UDP glucose [cell]
   rate = rescale_TRH * cell * ugp_fun(UTP, G1P, UDG, Vmax, Kutp, Kiutp, Kg1p, Kiudg)
   with Vmax = 0.613667 mM per second, Kutp = 0.11 mM, Kiutp = 0.11 mM, Kg1p = 0.32 mM, Kiudg = 0.0035 mM
   EC 2.7.7.9
27. acetate branch (biochemical reaction): acetaldehyde [cell] + NAD [cell] => acetate [cell] + NADH [cell]
   modifiers: acetaldehyde [cell], NAD [cell]
   rate = cell * ima(AcAld * NAD, k)
   with k = 0.0055434 per mM per second
   GO:0006105
28. succinate branch (biochemical reaction): pyruvate [cell] + 3 NAD [cell] => 0.75 succinate [cell] + 3 NADH [cell]
   modifiers: pyruvate [cell], NAD [cell]
   rate = cell * ima(PYR * NAD, k)
   with k = 0.00549664 per mM per second
   GO:0006105
29. UDP to UTP pseudoreaction (biochemical reaction): UDP [cell] + ATP [cell] => UTP [cell] + ADP [cell]
   modifiers: UDP [cell], ATP [cell]
   rate = rescale_TRH * cell * ima(UDP * ATP, k)
   with k = 0.00345027 per mM per second
30. glucose transport (transport): glucose [extracellular] <=> glucose [cell]
   modifiers: glucose [extracellular], glucose [cell]
   rate = cell * fd(GLCx, GLC, Vmax, Kglc, Ki)
   with Vmax = 3.35 mM per second, Kglc = 0.9 mM, Ki = 0.91
   GO:0015758

Rules and equations
- AMP = max(sum_AXP - ATP - ADP, 0)
- NADH = max(sum_NAD - NAD, 0)
- UDG = max(sum_UXP - UTP - UDP, 0)
- energy_charge = (ATP + ADP / 2) / sum_AXP
- fit_conc = sqrt(((1 - DHAP * volume * NA / 3496987)^2 + (1 - F16bP * volume * NA / 13800392)^2 + (1 - F6P * volume * NA / 708930)^2 + (1 - G6P * volume * NA / 2326001)^2 + (1 - GAP * volume * NA / 951170)^2 + (1 - GLC * volume * NA / 18909525)^2 + (1 - PEP * volume * NA / 1836769)^2 + (1 - PYR * volume * NA / 6348755)^2 + (1 - sum_PXG * volume * NA / 1618640)^2) / 9)
- sum_PXG = P2G + P3G

Functions
- fd(S, P, V, K, Ki) = V * (S - P) / K / (1 + S / K + P / K + Ki * S / K * P / K)
- rmm2(S1, S2, P1, P2, V, KS1, KS2, KP1, KP2, Keq) = V * (S1 * S2 / (KS1 * KS2) - P1 * P2 / (KS1 * KS2 * Keq)) / ((1 + S1 / KS1 + P1 / KP1) * (1 + S2 / KS2 + P2 / KP2))
- rmm1(S, P, V, KS, KP, Keq) = V * (S / KS - P / (KS * Keq)) / (1 + S / KS + P / KP)
- rmm_ub(S, P1, P2, V, KS, KP1, KP2, KiP2, Keq) = V * (S / KS - P1 * P2 / (KS * Keq)) / (1 + S / KS + P1 / KP1 + P2 / KP2 + S * P2 / (KS * KiP2) + P1 * P2 / (KP1 * KP2))
- rma(S, P, k, Keq) = k * (S - P / Keq)
- hill(S, Vmax, KS, nH) = Vmax * (S / KS)^nH / (1 + (S / KS)^nH)
- rmm_bb(S1, S2, P1, P2, V, KS1, KiS1, KS2, KiS2, KP1, KiP1, KP2, KiP2, Keq) = V * (S1 * S2 / (KS1 * KiS2) - P1 * P2 / (KS1 * KiS2 * Keq)) / (1 + S2 / KiS2 + S1 * KS2 / (KiS2 * KS1) + P1 * KP2 / (KiP2 * KP1) + P2 / KiP2 + S1 * S2 / (KiS2 * KS1) + S2 * P1 * KP2 / (KiS2 * KiP2 * KP1) + S1 * P2 * KS2 / (KiS2 * KiP2 * KS1) + P1 * P2 / (KP1 * KiP2) + S1 * S2 * P1 / (KiS2 * KiP1 * KS1) + S1 * P1 * P2 / (KiS1 * KiP2 * KP1))
- ima(S, k) = k * S
- pfk_keq(F6P, ATP, F16bP, ADP, AMP, F26bP, Vmax, gR, Kf6p, Katp, L0, Ciatp, Kiatp, Camp, Kamp, Cf26, Kf26, Cf16, Kf16, Catp, Kadp, Keq) = Vmax * gR * F6P / Kf6p * ATP / Katp * (1 - F16bP * ADP / (F6P * ATP) / Keq) * (1 + F6P / Kf6p + ATP / Katp + gR * F6P / Kf6p * ATP / Katp + F16bP / Kf16 + ADP / Kadp + gR * F16bP / Kf16 * ADP / Kadp) / ((1 + F6P / Kf6p + ATP / Katp + gR * F6P / Kf6p * ATP / Katp + F16bP / Kf16 + ADP / Kadp + gR * F16bP / Kf16 * ADP / Kadp)^2 + L0 * ((1 + Ciatp * ATP / Kiatp) / (1 + ATP / Kiatp))^2 * ((1 + Camp * AMP / Kamp) / (1 + AMP / Kamp))^2 * ((1 + Cf26 * F26bP / Kf26 + Cf16 * F16bP / Kf16) / (1 + F26bP / Kf26 + F16bP / Kf16))^2 * (1 + Catp * ATP / Katp)^2)
- max(a, b) = (a + b + abs(a - b)) / 2
- imm1_np(S, V, KS) = V * S / KS / (1 + S / KS)
- rmm2_3i(S1, S2, P1, P2, i1, i2, i3, V, KS1, KS2, KP1, KP2, Ki1, Ki2, Ki3, Keq) = V / (KS1 * KS2) * (S1 * S2 - P1 * P2 / Keq) / ((1 + i1 / Ki1 + i2 / Ki2 + i3 / Ki3) * (1 + S1 / KS1 + P1 / KP1) * (1 + S2 / KS2 + P2 / KP2))
- min(a, b) = (a + b - abs(a - b)) / 2
- imm2_np(S1, S2, V, KS1, KS2) = V * S1 * S2 / (KS1 * KS2) / ((1 + S1 / KS1) * (1 + S2 / KS2))
- ugp_fun(UTP, G1P, UDG, Vmax, Kutp, Kiutp, Kg1p, Kiudg) = Vmax * UTP * G1P / (Kutp * Kg1p) / (Kiutp / Kutp + UTP / Kutp + G1P / Kg1p + UTP * G1P / (Kutp * Kg1p) + Kiutp / Kutp * UDG / Kiudg + G1P * UDG / (Kg1p * Kiudg))
- hxk_t6p(S1, S2, P1, P2, I, V, KS1, KS2, KP1, KP2, KI, Keq) = V * (S1 * S2 / (KS1 * KS2) - P1 * P2 / (KS1 * KS2 * Keq)) / ((1 + S1 / KS1 + P1 / KP1 + I / KI) * (1 + S2 / KS2 + P2 / KP2))

Parameters
Keq_HXK = 2000; Keq_TDH = 0.00533413; NA (Avogadro constant) = 6.02214e+20 per mmol; rescale_TRH = 38.8857; sum_AXP = 6.02 mM; sum_NAD = 1.59 mM; sum_UXP = 1.39785 mM; volume = 2e-14 litre

Initial assignments
- ADH1 = 493540 / volume / NA
- ADH5 = 12797 / volume / NA
- ACE = 671469373 / volume / NA
- CDC19 = 6167846 / volume / NA
- DHAP = 3496987 / volume / NA
- EtOH = 668127260 / volume / NA
- ENO1 = 2066714 / volume / NA
- ENO2 = 5945196 / volume / NA
- F16bP = 13800392 / volume / NA
- F6P = 708930 / volume / NA
- FBA1 = 4030000 / volume / NA
- G6P = 2326001 / volume / NA
- GAP = 951170 / volume / NA
- GLC = 18909525 / volume / NA
- GPM1 = 2198082 / volume / NA
- GLK1 = 135760 / volume / NA
- G3P = 825042 / volume / NA
- GPD1 = 20581 / volume / NA
- GPD2 = 2389 / volume / NA
- G1P = 1623715 / volume / NA
- HXK1 = 50528 / volume / NA
- HXK2 = 184673 / volume / NA
- HOR2 = 16481 / volume / NA
- PEP = 1836769 / volume / NA
- PYR = 6348755 / volume / NA
- PDC1 = 3215253 / volume / NA
- PDC5 = 37201 / volume / NA
- PDC6 = 19695 / volume / NA
- PFK1 = 140873 / volume / NA
- PFK2 = 117542 / volume / NA
- PGI1 = 416403 / volume / NA
- PGK1 = 775823 / volume / NA
- PYK2 = 18277 / volume / NA
- PGM1 = 9823 / volume / NA
- PGM2 = 3790 / volume / NA
- RHR2 = 154108 / volume / NA
- TRH = 46334 / volume / NA
- TDH1 = 1056478 / volume / NA
- TDH3 = 12659757 / volume / NA
- TPI1 = 886332 / volume / NA
- TPS1 = 10215 / volume / NA
- TPS2 = 8009 / volume / NA
- UGP1 = 18675 / volume / NA